A KEGG ortholog group

Pathways:
- Cadherin signaling (map04519)

Diseases:
- Hypotrichosis and recurrent skin vesicles (H00782)

Functional classification:
- KEGG Orthology (KO) > Brite Hierarchies > Protein families: signaling and cellular processes > Cell adhesion molecules
- Cell adhesion molecules > Cadherins > Major cadherins

This ortholog is desmocollin 3.
KEGG ortholog K07602
Symbol: DSC3

Genes in model organisms:
- Homo sapiens (human): DSC3
- Mus musculus (house mouse): Dsc3
- Rattus norvegicus (rat): Dsc3

References:
- Holthofer B et al. Structure and function of desmosomes. Int Rev Cytol 264:65-163 (2007) PMID:17964922
